# Seborrheic dermatitis
KEGG disease H01652
Category: Immune system disease; Skin disease

Seborrheic dermatitis (SD) is a common inflammatory dermatological disorder. The characteristic symptoms include scaling, erythema, and itching, which occur most often on the scalp, face, chest, back, axilla, and groin. Its incidence peaks during three age periods: in the first three months of life, during puberty, and in adulthood with an apex at 40 to 60 years of age. The cause of SD is unknown and the disease seems to be multifactorial. Malassezia yeasts are considered to play an important role. They cause an inflammatory reaction that seems to be mediated by free fatty acids, released from sebaceous triglycerides by fungal enzymes such as lipases. The lipid layer of Malassezia can also modulate pro-inflammatory cytokine production by keratinocytes. Although it can be associated with human immunodeficiency virus infection and neurologic disease (e.g., cerebrovascular event, Parkinson disease), SD typically occurs in healthy persons. Its prevalence is 1% to 3% in the general population and 34% to 83% in immunocompromised persons. Topical antifungal agents are the first-line therapy for acute and long-term treatment of SD of the face and body. Treatment includes over-the-counter shampoos and topical antifungals, calcineurin inhibitors, and corticosteroids.

Pathogens:
- Malassezia globosa
- Malassezia restricta

Drugs:
- Dexamethasone sodium phosphate
- Hydrocortisone
- Hydrocortisone butyrate
- Prednisolone
- Ketoconazole
- Selenium sulfide
- Ciclopirox
- Methylprednisolone
- Cortisone acetate

Classification:
- Human diseases in ICD-11 classification > 14 Diseases of the skin > Inflammatory dermatoses > Dermatitis and eczema > EA81  Seborrhoeic dermatitis and related conditions

Cross-references:
- ICD-11: EA81
- MeSH: D012628

References:
- Borda LJ and Wikramanayake TC. Seborrheic Dermatitis and Dandruff: A Comprehensive Review. J Clin Investig Dermatol 3:10 (2015) doi:10.13188/2373-1044.1000019
- Naldi L and Diphoorn J. Seborrhoeic dermatitis of the scalp. BMJ Clin Evid 2015:1713 (2015)
- Clark GW et al. Diagnosis and treatment of seborrheic dermatitis. Am Fam Physician 91:185-90 (2015)
